neoabietadienal (cpd25393) in ModelSEED biochemistry

formula C20H30O, charge 0, mass 286.0; SMILES CC(C)=C1C=C2CCC3[C@](C)(CCC[C@@]3(C)C=O)[C@H]2CC1; InChIKey JPCTZWFFRZZTMM-UMQXSMKFSA-N

MetaCyc CPD-8711

Formed in:
- neoabietadiene-diol <=> H2O + neoabietadienal (rxn24978)
- NADP + 1-eicosanol => NADPH + 11 H+ + neoabietadienal (rxn36109, EC 1.1.1.71)
- NAD + 1-eicosanol => NADH + 11 H+ + neoabietadienal (rxn36110, EC 1.1.1.71)
- NADP + Abietol <=> NADPH + H+ + neoabietadienal (rxn36228, EC 1.1.1.71)
- NAD + Abietol <=> NADH + H+ + neoabietadienal (rxn36229, EC 1.1.1.71)
- NADP + levopimaradienol <=> NADPH + H+ + neoabietadienal (rxn36248, EC 1.1.1.71)
- NAD + levopimaradienol <=> NADH + H+ + neoabietadienal (rxn36249, EC 1.1.1.71)
- NADP + neoabietadienol <=> NADPH + H+ + neoabietadienal (rxn36264, EC 1.1.1.71)
- NAD + neoabietadienol <=> NADH + H+ + neoabietadienal (rxn36265, EC 1.1.1.71)
- NADP + Isopimaradienol <=> NADPH + H+ + neoabietadienal (rxn36276, EC 1.1.1.71)
- NAD + Isopimaradienol <=> NADH + H+ + neoabietadienal (rxn36277, EC 1.1.1.71)
- NADPH + 2 H+ + Eicosapentaenoic acid => H2O + NADP + neoabietadienal (rxn36353, EC 1.2.1.5)
- NADH + 2 H+ + Eicosapentaenoic acid => H2O + NAD + neoabietadienal (rxn36354, EC 1.2.1.5)
- NADPH + Arachidic acid => H2O + NADP + 8 H+ + neoabietadienal (rxn36367, EC 1.2.1.5)
- NADH + Arachidic acid => H2O + NAD + 8 H+ + neoabietadienal (rxn36368, EC 1.2.1.5)
- NADPH + Arachidonate => H2O + NADP + neoabietadienal (rxn36381, EC 1.2.1.5)
- NADH + Arachidonate => H2O + NAD + neoabietadienal (rxn36382, EC 1.2.1.5)
- NADPH + Icosenoic acid => H2O + NADP + 6 H+ + neoabietadienal (rxn36420, EC 1.2.1.5)
- NADH + Icosenoic acid => H2O + NAD + 6 H+ + neoabietadienal (rxn36421, EC 1.2.1.5)
- NADPH + 8,11,14-Icosatrienoate => H2O + NADP + 2 H+ + neoabietadienal (rxn36568, EC 1.2.1.5)
- NADH + 8,11,14-Icosatrienoate => H2O + NAD + 2 H+ + neoabietadienal (rxn36569, EC 1.2.1.5)
- NADPH + eicosatetraenoate => H2O + NADP + neoabietadienal (rxn36580, EC 1.2.1.5)
- NADH + eicosatetraenoate => H2O + NAD + neoabietadienal (rxn36581, EC 1.2.1.5)
- NADPH + 11Z, 13Z-eicosadienoate => H2O + NADP + 4 H+ + neoabietadienal (rxn36609, EC 1.2.1.5)
- NADH + 11Z, 13Z-eicosadienoate => H2O + NAD + 4 H+ + neoabietadienal (rxn36610, EC 1.2.1.5)
- NADPH + 11E, 13E-eicosadienoate => H2O + NADP + 4 H+ + neoabietadienal (rxn36611, EC 1.2.1.5)
- NADH + 11E, 13E-eicosadienoate => H2O + NAD + 4 H+ + neoabietadienal (rxn36612, EC 1.2.1.5)
- NADPH + (11Z,13E)-eicosadienoate => H2O + NADP + 4 H+ + neoabietadienal (rxn36613, EC 1.2.1.5)
- NADH + (11Z,13E)-eicosadienoate => H2O + NAD + 4 H+ + neoabietadienal (rxn36614, EC 1.2.1.5)
- NADPH + (11E,13Z)-eicosadienoate => H2O + NADP + 4 H+ + neoabietadienal (rxn36615, EC 1.2.1.5)
- NADH + (11E,13Z)-eicosadienoate => H2O + NAD + 4 H+ + neoabietadienal (rxn36616, EC 1.2.1.5)
Consumed in:
- NADPH + O2 + neoabietadienal => H2O + NADP + Neoabietic acid (rxn24979, EC 1.14.13.-)
- NADPH + H+ + neoabietadienal => NADP + Palustradienol (rxn36272, EC 1.1.1.71)
- NADH + H+ + neoabietadienal => NAD + Palustradienol (rxn36273, EC 1.1.1.71)
- NADPH + neoabietadienal => NADP + H+ + dehydroabietadienol (rxn36274, EC 1.1.1.71)
- NADH + neoabietadienal => NAD + H+ + dehydroabietadienol (rxn36275, EC 1.1.1.71)
- H2O + NADP + neoabietadienal <=> NADPH + 2 H+ + (5Z,7E,9E,14Z,17Z)-Eicosapentaenoate (rxn36339, EC 1.2.1.5)
- H2O + NAD + neoabietadienal <=> NADH + 2 H+ + (5Z,7E,9E,14Z,17Z)-Eicosapentaenoate (rxn36340, EC 1.2.1.5)